GDPhexose
KEGG compound C01581

[Properties]
Formula: C16H25N5O16P2
Exact mass: 605.0772
Mol weight: 605.34

[Reactions]
GTP + alpha-D-Hexose 1-phosphate <=> Diphosphate + GDPhexose (R03318, EC 2.7.7.28)

[Comment]
Generic compound in reaction hierarchy

[Cross-references]
PubChem: 4737
PDB-CCD: GDD[PDBj] GDG[PDBj]
NIKKAJI: J2.733.836D
